Curated chemical-gene interactions, Comparative Toxicogenomics Database
Organism: Rattus norvegicus

The compound results in decreased activity of protein:
- Cyp19a1 (PMID 39746524)

Interactions in context:
- the compound inhibits the reaction [Chloroquine results in decreased activity of CAT protein] (PMID 17076682)
- the compound inhibits the reaction [sodium arsenite results in decreased activity of CAT protein] (PMID 25869292)
- the compound inhibits the reaction [Vincristine results in decreased expression of CAT protein] (PMID 26102012)
- [the compound co-treated with Chlorogenic Acid] results in decreased susceptibility to [[Streptozocin co-treated with Niacinamide] results in increased activity of HMGCR protein] (PMID 20696151)
- the compound results in decreased susceptibility to [[Streptozocin co-treated with Niacinamide] results in increased activity of HMGCR protein] (PMID 20696151)
- [the compound co-treated with Chlorogenic Acid] results in decreased susceptibility to [[Streptozocin co-treated with Niacinamide] results in decreased activity of LCAT protein] (PMID 20696151)
- the compound results in decreased susceptibility to [[Streptozocin co-treated with Niacinamide] results in decreased activity of LCAT protein] (PMID 20696151)
- [the compound co-treated with Chlorogenic Acid] results in decreased susceptibility to [[Streptozocin co-treated with Niacinamide] results in decreased activity of LPL protein] (PMID 20696151)
- the compound results in decreased susceptibility to [[Streptozocin co-treated with Niacinamide] results in decreased activity of LPL protein] (PMID 20696151)
- the compound inhibits the reaction [Vincristine results in increased expression of TNF protein] (PMID 26102012)

Effects on cell and tissue processes:
- the compound inhibits the reaction [sodium arsenite results in decreased cytochrome-c oxidase activity], in Liver (PMID 25869292)
- the compound inhibits the reaction [Patulin results in increased glutathione biosynthetic process], in Kidney, Epithelial Cells, Cell Line (PMID 30266311)
- the compound inhibits the reaction [sodium arsenite results in decreased glutathione biosynthetic process], in Plasma (PMID 25869292)
- the compound results in increased glutathione biosynthetic process, in Kidney, Epithelial Cells, Cell Line (PMID 30266311)
- the compound inhibits the reaction [Vincristine affects glutathione metabolic process], in Sciatic Nerve (PMID 26102012)
- the compound inhibits the reaction [[Vincristine affects glutathione metabolic process] which results in decreased abundance of Glutathione], in Sciatic Nerve (PMID 26102012)
- the compound inhibits the reaction [sodium arsenite results in decreased glutathione peroxidase activity], in Liver (PMID 25869292)
- the compound inhibits the reaction [sodium arsenite results in increased lipid catabolic process], in Plasma (PMID 25869292)
- the compound inhibits the reaction [Vincristine results in increased lipid oxidation], in Sciatic Nerve (PMID 26102012)
- the compound inhibits the reaction [[Vincristine results in increased lipid oxidation] which results in increased abundance of Malondialdehyde], in Sciatic Nerve (PMID 26102012)
- the compound inhibits the reaction [Vincristine results in decreased positive regulation of glutathione peroxidase activity], in Sciatic Nerve (PMID 26102012)
- the compound inhibits the reaction [Vincristine results in increased positive regulation of nitric oxide biosynthetic process], in Sciatic Nerve (PMID 26102012)
- the compound inhibits the reaction [Vincristine results in decreased positive regulation of superoxide dismutase activity], in Sciatic Nerve (PMID 26102012)
- the compound inhibits the reaction [Antimycin A results in increased reactive oxygen species biosynthetic process], in Kidney, Epithelial Cells, Cell Line (PMID 30266311)
- the compound inhibits the reaction [sodium arsenite results in increased reactive oxygen species metabolic process], in Plasma (PMID 25869292)
- the compound inhibits the reaction [sodium arsenite results in decreased superoxide dismutase activity], in Liver (PMID 25869292)
- the compound inhibits the reaction [Vincristine results in decreased transmission of nerve impulse], in Sciatic Nerve (PMID 26102012)

Compound: tetrahydrocurcumin (MeSH C096277)
